# snail 3
KEGG ortholog K09217
Symbol: SNAI3

Functional classification
- KEGG Orthology (KO) > Brite Hierarchies > Protein families: genetic information processing > Transcription factors
- Transcription factors > Eukaryotic type > Zinc finger > Cys2His2 Snail

Genes in model organisms
- Homo sapiens (human): SNAI3
- Mus musculus (house mouse): Snai3
- Rattus norvegicus (rat): Snai3
- Danio rerio (zebrafish): snai3

References
- Barrallo-Gimeno A and Nieto MA. The Snail genes as inducers of cell movement and survival: implications in development and cancer. Development 132:3151-61 (2005) doi:10.1242/dev.01907
- Kataoka H et al. A novel snail-related transcription factor Smuc regulates basic helix-loop-helix transcription factor activities via specific E-box motifs. Nucleic Acids Res 28:626-33 (2000) doi:10.1093/nar/28.2.626
